Complex: CYP8-TUP11/12 corepressor complex
Organism: Schizosaccharomyces pombe 972h-
Complex Portal accession: CPX-26596
Also called: Cyc8(Ssn6)-Tup1 general repressor complex

Corepressor complex with a role in gene regulation,

Properties: Parologous genes tup11 and tup12 play distinct roles under some conditions, such as CaCl2 mediated stress which is driven by differences in their C-terminal domains. It is unclear whether the distinct repression activities of tup11 and tup12 are manifested by corepressor complexes containing a mixture of the two proteins or by complexes containing only tup11 and tup12.

Gene Ontology: nucleus (GO:0005634); Cyc8(Ssn6)-Tup1 general repressor complex (GO:0160051); negative regulation of DNA-templated transcription (GO:0045892)

Components:
1. ssn6 (General transcriptional corepressor ssn6, UniProt O60184)
2. tup11 (Transcriptional repressor tup11, UniProt Q09715)
3. tup12 (Transcriptional repressor tup12, UniProt Q9UUG8)

Evidence: biological system reconstruction evidence based on inference from background scientific knowledge used in manual assertion (ECO:0005547)
References: PMID 15632072, PMID 17101775, PMID 20544037